MNXR138863: Thiamine transport in via proton symport

Reaction: PMF (MNXM01) [side 1] + thiamine (MNXM730135) [side 1] = PMF (MNXM01) [side 2] + thiamine (MNXM730135) [side 2]
Mass and charge balanced. Transport between compartments.
Compounds:
- PMF (MNXM01; mnx:PMF), H, charge 1, SMILES [H+]
- thiamine (MNXM730135; chebi:18385), C12H17N4OS, charge 1, SMILES CC1=NC=C(C[N+]2=CSC(CCO)=C2C)C(N)=N1

The same reaction in each source database:
- BiGG THMt2 (Thiamine transport in via proton symport): H+ [cytosol] + Thiamin [cytosol] = H+ [extracellular] + Thiamin [extracellular]
- BiGG THMt2m (Thiamine transport in via proton symport, mitochondrial): H+ [mitochondrion] + Thiamin [mitochondrion] = H+ [cytosol] + Thiamin [cytosol]
- ModelSEED rxn09657 (Thiamine transporter; THI7; Thiamine transport in via proton symport): H+ [outside] + Thiamin [outside] = H+ [inside] + Thiamin [inside]
- VMH THMt2m: h [cytosol] + Thiamin [cytosol] => h [mitochondrion] + Thiamin [mitochondrion]
